Possible Homo sapiens genes, matched automatically to the figure's text: RPL34, FOXC1, RPL37

Caption: Proposed fragmentation pathway diagram of angoroside C in the negative ion mode. Ara, arabinosyl; Rha, rhamnosyl; Glc, glucosyl; Feruloyl, Ferulic acid dehydration
Paper: Systematic analysis and identification of the absorption and metabolic components of Zengye decoction in type 2 diabetic rats by HPLC-ESI-Q-TOF–MS/MS. Shanquan Chang, et al. Chin Med. 2020;15:50. PMC7238542, F3
Pathway figure: Proposed fragmentation pathway diagram of angoroside C in the negative ion mode
